Organism: Leuconostoc mesenteroides subsp. mesenteroides (strain ATCC 8293 / DSM 20343 / BCRC 11652 / CCM 1803 / JCM 6124 / NCDO 523 / NBRC 100496 / NCIMB 8023 / NCTC 12954 / NRRL B-1118 / 37Y)

Sub-pathway: L-tryptophan from chorismate
Step 2 of 5: Anthranilate phosphoribosyltransferase, gene trpD (LEUM_1175), UniProt Q03WZ9, EC 2.4.2.18
  N-(5-phospho-beta-D-ribosyl)anthranilate + diphosphate = 5-phospho-alpha-D-ribose 1-diphosphate + anthranilate [RHEA:11768]
  Cofactors: Mg(2+)
  Function: Catalyzes the transfer of the phosphoribosyl group of 5-phosphorylribose-1-pyrophosphate (PRPP) to anthranilate to yield N-(5'-phosphoribosyl)-anthranilate (PRA).
  Evidence for the pathway: by sequence model
Step 4 of 5: Indole-3-glycerol phosphate synthase, gene trpC (LEUM_1174), UniProt Q03X00, EC 4.1.1.48
  1-(2-carboxyphenylamino)-1-deoxy-D-ribulose 5-phosphate + H(+) = (1S,2R)-1-C-(indol-3-yl)glycerol 3-phosphate + CO2 + H2O [RHEA:23476]
  Evidence for the pathway: by sequence model

Pathway: L-tryptophan biosynthesis (amino-acid biosynthesis) in Leuconostoc mesenteroides subsp. mesenteroides (strain ATCC 8293 / DSM 20343 / BCRC 11652 / CCM 1803 / JCM 6124 / NCDO 523 / NBRC 100496 / NCIMB 8023 / NCTC 12954 / NRRL B-1118 / 37Y).
